EC 3.4.24.15: thimet oligopeptidase (BRENDA) (part 4 of 6)
Reaction: Preferential cleavage of bonds with hydrophobic residues at P1, P2 and P3' and a small residue at P1' in substrates of 5-15 residues
Source tissue in Rattus norvegicus: brain [Dahms 1992, Pierotti 1990, Orlowski 1983, Cleverly 2010, Simoes 2014, Pereira 2013]; muscle [Tisljar 1990]; testis [Tisljar 1990, Orlowski 1989, Barrett 1995, Oliveira 2001, Steer 2002, Portaro 2001, Rioli 2003, Wu 1997, Dalio 2012]; hypophysis [Barrett 1995]; adrenal gland [Pierotti 1990]; heart [Pierotti 1990]; hypophysis (anterior pituitary) [Pierotti 1990]; liver [Pierotti 1990, Molina 2000, Icimoto 2017]; lung [Pierotti 1990]; muscle (skeletal) [Pierotti 1990]; renal cortex [Pierotti 1990]; spinal cord [Pierotti 1990]; spleen [Pierotti 1990]; ganglion (cultured trigeminal ganglia, similar expression profile of enzyme and type 2 bradykinin receptor) [Jeske 2006]; brain (treated with pentylenentetrazol, an antagonist of GABAa receptor ion channel binding site. Significant decrease of enzyme activity and protein in the hippocampus after administration of pentylenentetrazol, pretreatment with MK-801 recovered the change of activity) [Ahmed 2005]; testis (recombinant enzyme) [Berti 2009]; blood (hypophysial portal blood) [Wu 1997]; central nervous system [Wu 1997, Pereira 2013]; presence of EP24.15 in the perivascular space of the median eminence and secretion into portal blood [Wu 1997]; pituitary gland [Wu 1997]; brain (ventral striatum, hippocampus, and frontal cortex) [Dalio 2012]; neuroendocrine cell [Dalio 2012]; hippocampus (enzyme immunostaining in the sclerotic hippocampus) [Simoes 2014]; hippocampus [Pereira 2013]
Post-translational modification in Rattus norvegicus: phosphoprotein (the enzyme activity is dependent upon phosphorylation by protein kinase A on serine residue 644. Phosphorylation of this conserved site reduces enzyme affinity for binding LHRH-I) [Cleverly 2010]
Variants in Rattus norvegicus: Y612F (the ratio of turnover-number to Km-value is 0.2% of the wild-type ratio. The Ki-value for N-[1-(RS)-carboxy-3-phenylpropyl]-Ala-Ala-Tyr-p-aminobenzoate is 2fold higher than the wild-type value) [Sigman 2003]; E502A (complete loss of enzymatic activity) [Rioli 2003]; H473A (complete loss of enzymatic activity) [Rioli 2003]; H474A (complete loss of enzymatic activity) [Rioli 2003]; H477A (complete loss of enzymatic activity) [Rioli 2003]; D159A (similar to wild-type regarding enzymatic activity, secondary structure, calcium sensitivity and immunoreactivity) [Oliveira 2005]; D93A (similar to wild-type regarding enzymatic activity, secondary structure, calcium sensitivity and immunoreactivity. Reduced ability to associate with the plasma membrane) [Oliveira 2005]; D93A/D153A (similar to wild-type regarding enzymatic activity, secondary structure, calcium sensitivity and immunoreactivity. Reduced ability to associate with the plasma membrane) [Oliveira 2005]; A607G (site-directed mutagenesis, the mutation does not affect the overall fold of the protein, the mutant shows altered substrate specificity and kinetics with fluorogenic peptide substrates compared to the wild-type enzyme) [Machado 2007]; Y605A (site-directed mutagenesis, the mutation does not affect the overall fold of the protein, TOP Y605A is inhibited less efficiently by JA-2, the mutant shows altered substrate specificity and kinetics with fluorogenic peptide substrates compared to the wild-type enzyme) [Machado 2007]; Y605F (site-directed mutagenesis, the mutation does not affect the overall fold of the protein, the mutant shows altered substrate specificity and kinetics with fluorogenic peptide substrates compared to the wild-type enzyme) [Machado 2007]; G599A (decrease in the activity towards the 7-methoxycoumarin-4-acetyl-Pro-Leu-Gly-Pro-Lys-dinitrophenol and 7-methoxycoumarin-Leu-Glu-Asn-Lys-Pro-Arg-Arg-Pro-Lys(Dnp)-OH substrates, with little effect or in activity towards 7-methoxycoumarin-4-acetyl-[Ala7, Lys(dinitrophenol)9]-bradykinin) [Bruce 2008]; G603A (increase in preference for the five-residue 7-methoxycoumarin-4-acetyl-Pro-Leu-Gly-Pro-Lys-dinitrophenol substrate and, to a lesser extent, for the 10-residue 7-methoxycoumarin-Leu-Glu-Asn-Lys-Pro-Arg-Arg-Pro-Lys(Dnp)-OH substrate) [Bruce 2008]; G603A/G604A (increase in preference for the five-residue 7-methoxycoumarin-4-acetyl-Pro-Leu-Gly-Pro-Lys-dinitrophenol substrate and, to a lesser extent, for the 10-residue 7-methoxycoumarin-Leu-Glu-Asn-Lys-Pro-Arg-Arg-Pro-Lys(Dnp)-OH substrate) [Bruce 2008]
Variants in Rattus norvegicus: G603P (decrease in catalytic activity towards all substrates tested) [Bruce 2008]; G604A (decrease in the activity towards the 7-methoxycoumarin-4-acetyl-Pro-Leu-Gly-Pro-Lys-dinitrophenol and 7-methoxycoumarin-Leu-Glu-Asn-Lys-Pro-Arg-Arg-Pro-Lys(Dnp)-OH substrates, with little effect or in activity towards 7-methoxycoumarin-4-acetyl-[Ala7, Lys(dinitrophenol)9]-bradykinin) [Bruce 2008]; G611A (decrease in the activity towards the 7-methoxycoumarin-4-acetyl-Pro-Leu-Gly-Pro-Lys-dinitrophenol and 7-methoxycoumarin-Leu-Glu-Asn-Lys-Pro-Arg-Arg-Pro-Lys(Dnp)-OH substrates, with little effect or in activity towards 7-methoxycoumarin-4-acetyl-[Ala7, Lys(dinitrophenol)9]-bradykinin) [Bruce 2008]; Y605F (considerable decrease in catalytic activity) [Bruce 2008]; Y605F/Y612F (marked decrease in catalytic activity, but neither Y605 nor Y612 is necessary for hydrolysis of 7-methoxycoumarin-4-acetyl-[Ala7, Lys(dinitrophenol)9]-bradykinin) [Bruce 2008]; Y612F (marked decrease in catalytic activity) [Bruce 2008]; C246S/C248S/C253S (site-directed mutagenesis, the mutations abolish the DTT and H2O2 effects on rTOP activity. The triple-mutated rTOP is not affected by DTT) [Icimoto 2017]
Subunits in Rattus norvegicus: monomer (1 * 70000, SDS-PAGE) [Dahms 1992]; monomer (x * 78300, calculation from nucleotide sequence) [Barrett 1995]; x * 72985, calculation from nucleotide sequence [Pierotti 1990]; x * 78000, SDS-PAGE [Oliveira 2005]; Ala607 of TOP contributes to the flexibility of the loops formed by residues 599-611, i.e. GHLAGGYDAQYYG, in TOP, overview [Machado 2007]; dimer (in vitro oligomerization upon S-glutathionylation of the cysteinyl-rich enzyme, the oligomerization has a regulatory function, overview) [Demasi 2008]; monomer [Demasi 2008]; trimer (in vitro oligomerization upon S-glutathionylation of the cysteinyl-rich enzyme, the oligomerization has a regulatory function, overview) [Demasi 2008]; dimer [Icimoto 2017]; monomer (active form, stabilized by H2O2) [Icimoto 2017]
Molecular weight in Rattus norvegicus: 66000-70000 Da (gel filtration) [Dahms 1992]; 70000 Da (1 * 70000, SDS-PAGE) [Dahms 1992]; 78300 Da (x * 78300, calculation from nucleotide sequence) [Barrett 1995]; 72985 Da (x * 72985, calculation from nucleotide sequence) [Pierotti 1990]; 78000 Da (x * 78000, SDS-PAGE) [Oliveira 2005]; 75000 Da [Cleverly 2010]
pH optimum in Rattus norvegicus: 8.2 (above) [Barrett 1995]; 8-8.5 [Sigman 2003]; 7.4 (assay at) [Machado 2007, Simoes 2014]; 7.5 (assay at) [Demasi 2008]
pH range in Rattus norvegicus: 7-9.5 (pH 7.0: about 45% of maximal activity, pH 9.5: about 40% of maximal activity) [Sigman 2003]; pH-dependence of wild-type and mutant enzymes, overview [Machado 2007]
Temperature optimum in Rattus norvegicus: 37 °C (assay at) [Machado 2007, Simoes 2014]
pH stability in Rattus norvegicus: 8 (unstable above) [Barrett 1995]
Stability in Rattus norvegicus: H2O2 stabilizes the monomeric enzyme form [Icimoto 2017]
Oxidation stability in Rattus norvegicus: H2O2 activates the enzyme [Icimoto 2017]
Cloning in Rattus norvegicus: large-scale expression in Escherichia coli [McKie 1995]; expression of GST-tagged wild-type and mutant enzymes in Escherichia coli strain DH5alpha [Machado 2007]; recombinant enzyme from testis, expression in HEK-293 cell [Berti 2009]; expression analysis by quantitative real-time PCR [Dalio 2012]; gene Thop1, recombinant expression of wild-type and mutant enzymes [Icimoto 2017]
Purification in Rattus norvegicus: recombinant GST-tagged wild-type and mutant enzymes from Escherichia coli strain DH5alpha by glutathione affinity chromatography to homogeneity [Machado 2007]
Renaturation in Rattus norvegicus: thermal unfolding is a two-step process with a major endotherm at a Tm of 64°C and a minor endotherm at a Tm of 55°C [Sigman 2005]
Names used in Rattus norvegicus: EP24.15 [Shrimpton 2000, Rioli 2003, Demasi 2008, Wu 1997, Cleverly 2010]; TOP [Sigman 2003, Machado 2007, Dalio 2012, Simoes 2014, Icimoto 2017]; endopeptidase 24.15 [Rioli 2003]; BIE [Molina 2000]; bradykinin-inactivating endopeptidase [Molina 2000]; the enzyme belongs to the zinc-dependent peptidases of the metallopeptidase M3 family [Machado 2007]; endopeptidase EC 3.4.24.15 [Wu 1997]; metalloendopeptidase EC 3.4.24.15 [Cleverly 2010]; the enzyme is a Zn-dependent a thermolysin like metalloendopeptidase [Cleverly 2010]; THOP1 [Icimoto 2017]

Protein in Homo sapiens: studied in [Thompson 1997, Knight 1995, Barrett 1995, Saric 2001, Ray 2004, Shivakumar 2005, Dubois 2006, Saric 2004, Lim 2007, Sanden 2008, Kitabgi 2006, Machado 2010, Russo 2009, Kessler 2011]; THOP1 (P52888) [Guinan 2013, Simoes 2014, Ferreira 2013, Icimoto 2017]
Natural substrates and products in Homo sapiens: proposed role in formation of enkephalins [Barrett 1995]; major histocompatibility complex class I-presented antigenic peptides + H2O -> ? (by destroying major histocompatibility complex class I-presented antigenic peptides the enzyme limits antigen presentation in vivo) [Saric 2001]; enzyme is involved in degradation of proteasomal products of 9-17 residues [Saric 2004]; the enzyme cleaves several bioactive peptides at sites similar or different from neurolysin, EC 3.4.24.16 [Lim 2007]; neurotensin + H2O -> ? [Lim 2007, Ferreira 2013]; amyloid precursor protein + H2O -> ? [Sanden 2008]; angiotensin-I + H2O -> ? [Sanden 2008]; angiotensin-II + H2O -> ? [Sanden 2008]; bradykinin + H2O -> ? (participation of EP24.15 in the metabolism of bradykinin, bradykinin is internalized via the kinin B2 receptor, EP24.15 attenuates maximal kinin2 receptor responsiveness without influencing the potency of bradykinin to stimulate phosphoinositide hydrolysis and intracellular Ca2+ mobilization, overview) [Sanden 2008]; dynorphin A1-8 + H2O -> ? [Sanden 2008]; gonadotropin releasing hormone + H2O -> ? [Sanden 2008]; the enzyme is active in inactivation of neuropeptides, biological relevance, overview [Kitabgi 2006]; neuromedin N + H2O -> ? (degradation) [Kitabgi 2006]; neurotensin + H2O -> ? (degradation) [Kitabgi 2006]; angiotensin I + H2O -> ? [Ferreira 2013]; bradykinin + H2O -> ? [Ferreira 2013]; gonadotropin-releasing hormone + H2O -> ? [Ferreira 2013]; the enzyme is able to act as a reducing agent in the peroxidase cycle of myoglobin and horseradish peroxidase. The enzyme also prevents the formation of tryptophanyl radical in myoglobin challenged by H2O2 [Ferreira 2013]; somatostatin + H2O -> ? [Ferreira 2013]
Substrates and products in Homo sapiens: amyloid precursor protein-derived substrate -> peptide fragments (spanning the beta-secretase site Ile-Ser-Glu-Val-Lys-Met-Asp-Ala-Glu-Phe-Arg-His-Asp-Ser, cleavage occurs predominantly at Lys-Met and Glu-Phe bonds) [Thompson 1997]; (Gly-Pro-Leu)n -> Gly-Pro-Leu (n = 2, 3, 4 and 5, the peptides are cleaved only at Leu-Gly bonds, activity is most rapid with n = 3 and slowest with n = 5. The cleavage fitts a sequential first-order model) [Knight 1995]; Arg-Pro-Pro-Gly-Phe-Ser-Pro-Phe-Arg + H2O -> Arg-Pro-Pro-Gly-Phe + Ser-Pro-Phe-Arg [Knight 1995]; Gly-Pro-Leu-Gly-Pro-Leu + H2O -> ? [Knight 1995]; Gly-Pro-Leu-Gly-Pro-Leu-Gly-Pro-Leu + H2O -> ? [Knight 1995]; Gly-Pro-Leu-Gly-Pro-Leu-Gly-Pro-Leu-Gly-Pro-Leu + H2O -> ? [Knight 1995]; Gly-Pro-Leu-Gly-Pro-Leu-Gly-Pro-Leu-Gly-Pro-Leu-Gly-Pro-Leu + H2O -> ? [Knight 1995]; no activity with Gly-Phe-Leu-Gly-Phe-Ile-Gly-Phe-Leu [Knight 1995]; neurotensin + H2O -> ? [Knight 1995]; pGlu-Leu-Tyr-Glu-Asn-Lys-Pro-Arg-Arg-Pro-Tyr-Ile-Leu -> pGlu-Leu-Tyr-Glu-Asn-Lys-Pro-Arg + Arg-Pro-Tyr-Ile-Leu (i.e. neurotensin) [Knight 1995, Barrett 1995]; 4-phenylazobenzyloxycarbonyl-Pro-Leu-Gly-Pro-Arg -> 4-phenylazobenzyloxycarbonyl-Pro-Leu + Gly-Pro-Arg [Barrett 1995]; 7-methoxycoumarin-3-carboxylyl-Pro-Leu-Gly-Pro-D-Lys-dinitrophenyl -> 7-methoxycoumarin-3-carboxylyl-Pro-Leu + Gly-Pro-D-Lys-dinitrophenyl [Barrett 1995]; benzoyl-Gly-Ala-Ala-Phe-p-aminobenzoate -> benzoyl-Gly + Ala-Ala-Phe-p-aminobenzoate [Barrett 1995]; dinitrophenyl-Pro-Leu-Gly-Pro-Trp-D-Lys -> dinitrophenyl-Pro-Leu + Gly-Pro-Trp-D-Lys [Barrett 1995]; Tyr-Gly-Gly-Phe-Leu-Arg-Arg-Ile-Arg-Pro-Lys-Leu-Lys-Trp-Asp-Asn-Gln + H2O -> ? (dynorphin 1-17) [Barrett 1995]; ASNENMETM + H2O -> ? [Saric 2001]; FAPGNYPAL + H2O -> ? [Saric 2001]; RGPGRAFVTI + H2O -> ? [Saric 2001]; SIINFEKL + H2O -> ? [Saric 2001]; TPHPARIGL + H2O -> ? [Saric 2001]; TYQRTRALV + H2O -> ? [Saric 2001]; CPI-0004Na + H2O -> ? (tetrapeptidic prodrug of doxorubicin) [Dubois 2006]; enzyme is involved in degradation of proteasomal products of 9-17 residues. No substrates: proteasomal degradation peptides of 18-24 residues [Saric 2004]; peptides of 9-17 residues generated by proteasomal degradation of casein + H2O -> peptides of 6-9 residues [Saric 2004]; residues E469, M490, H495, and R498 determine the substrate specificity of thimet oligopeptidase different from closely related neurolysin, EC 3.4.24.16 [Lim 2007]; neurotensin + H2O -> ? (determination of specific cleavage sites, overview) [Lim 2007]
Substrates and products in Homo sapiens: bradykinin + H2O -> ? (degradation) [Sanden 2008]; neuromedin N + H2O -> ? (i.e. H-Lys-Ile-Pro-Tyr-Ile-Leu-OH) [Kitabgi 2006]; neurotensin + H2O -> ? (cleavage of the Arg8-Arg9 bond) [Kitabgi 2006]; Abz-GFSAFRQ-EDDnp + H2O -> Abz-GFSA + FRQ-EDDnp [Machado 2010]; Abz-GFSDFRQ-EDDnp + H2O -> Abz-GFSD + FRQ-EDDnp [Machado 2010]; Abz-GFSEFRQ-EDDnp + H2O -> Abz-GFSE + FRQ-EDDnp [Machado 2010]; Abz-GFSFFRQ-EDDnp + H2O -> Abz-GFSF + FRQ-EDDnp [Machado 2010]; Abz-GFSHFRQ-EDDnp + H2O -> Abz-GFSH + FRQ-EDDnp [Machado 2010]; Abz-GFSIFRQ-EDDnp + H2O -> Abz-GFSI + FRQ-EDDnp [Machado 2010]; Abz-GFSPARQ-EDDnp + H2O -> Abz-GFSP + Ala-Arg-Gln-EDDnp [Machado 2010]; Abz-GFSPDRQ-EDDnp + 2 H2O -> Abz-Gly-Phe + Ser-Pro + Asp-Arg-Gln-EDDnp [Machado 2010]; Abz-GFSPERQ-EDDnp + 2 H2O -> Abz-Gly-Phe + Ser-Pro + Glu-Arg-Gln-EDDnp [Machado 2010]; Abz-GFSPFRQ-EDDnp + H2O -> Abz-GFSP + FRQ-EDDnp [Machado 2010]; Abz-GFSPHRQ-EDDnp + H2O -> Abz-GFSP + His-Arg-Gln-EDDnp [Machado 2010]; Abz-GFSPIRQ-EDDnp + 2 H2O -> Abz-Gly-Phe + Ser-Pro + Ile-Arg-Gln-EDDnp [Machado 2010]; Abz-GFSPLRQ-EDDnp + 2 H2O -> Abz-Gly-Phe + Ser-Pro + Leu-Arg-Gln-EDDnp [Machado 2010]; Abz-GFSPQRQ-EDDnp + H2O -> Abz-GFSP + Gln-Arg-Gln-EDDnp [Machado 2010]; Abz-GFSPRRQ-EDDnp + H2O -> Abz-GFSP + Arg-Arg-Gln-EDDnp [Machado 2010]; Abz-GFSPSRQ-EDDnp + H2O -> Abz-GFSP + Ser-Arg-Gln-EDDnp [Machado 2010]; Abz-GFSQFRQ-EDDnp + H2O -> Abz-GFSQ + FRQ-EDDnp [Machado 2010]; Abz-GFSRFRQ-EDDnp + H2O -> Abz-GFSR + FRQ-EDDnp [Machado 2010]; Abz-GFSSFRQ-EDDnp + H2O -> Abz-GFSS + FRQ-EDDnp [Machado 2010]; Abz-GFSWFRQ-EDDnp + H2O -> Abz-GFSW + FRQ-EDDnp [Machado 2010]; substrate specificity, no activity with Abz-GFSLFRQ-EDDnp, Abz-GFSPPRQ-EDDnp, and Abz-GFSPWRQ-EDDnp, overview. Importance of His600 for both substrate binding and/or product release from active site, participation of His600 in TOP catalysis, transferring a proton to the newly generated NH2-terminus or helping Tyr605 and/or Tyr612 in the intermediate oxyanion stabilization [Machado 2010]; ELFSYLIEKVKR + H2O -> ELFSYLIEK + VKR (purified TOP efficiently cleaves the nardilysin-dependent 12- and 13-residue precursors PRA(190-201) (ELFSYLIEKVKR) and PRA(190-202) (ELFSYLIEKVKRK) directly after the epitope's C-terminal Lys198) [Kessler 2011]; ELFSYLIEKVKRK + H2O -> ELFSYLIEK + VKRK (purified TOP efficiently cleaves the nardilysin-dependent 12- and 13-residue precursors PRA(190-201) (ELFSYLIEKVKR) and PRA(190-202) (ELFSYLIEKVKRK) directly after the epitopes C-terminal Lys198) [Kessler 2011]
Substrates and products in Homo sapiens: Abz-GFDPFRQ-EDDnp + H2O -> ? [Simoes 2014]; Abz-GFSPFRQ-EDDnp + H2O -> ? [Icimoto 2017]
Metals and ions in Homo sapiens: Zn2+ (a zinc-dependent metallopeptidase) [Lim 2007]; EP24.15 is a metalloendopeptidase [Sanden 2008]; Zn2+ (metalloendopeptidase containing a HEXXHmotif) [Kitabgi 2006]; Zn2+ (dependent on) [Machado 2010]; Ca2+ (Ca2+-dependent interaction with calmodulin is important for the secretion of thimet oligopeptidase following stimulation. Overexpression of calmodulin in HEK293 cells is sufficient to greatly increase the A23187-stimulated secretion of EP24.15, which can be inhibited by the calmodulin inhibitor calmidazolium) [Russo 2009]; Zn2+ (catalytic zinc, the binding site is rather distinct from the calmodulin/Ca2+ binding site) [Russo 2009]; Zn2+ (a zinc metalloendopeptidase) [Ferreira 2013]; Zn2+ (a zinc metalloproteinase) [Icimoto 2017]
Activators (+) in Homo sapiens: 2-mercaptoethanol (enzyme that has been exposed to air in solution lacking thiol compounds shows very marked stimulation of activity by low concentrations of 2-mercaptoethanol) [Barrett 1995]; dithiothreitol (enzyme that has been exposed to air in solution lacking thiol compounds shows very marked stimulation of activity by low concentrations of dithiothreitol) [Barrett 1995]; thiol (stimulation) [Dubois 2006]; Calmodulin/Ca2+ (Ca2+-dependent interaction with calmodulin is important for the secretion of thimet oligopeptidase following stimulation. Overexpression of calmodulin in HEK293 cells is sufficient to greatly increase the A23187-stimulated secretion of EP24.15, which can be inhibited by the calmodulin inhibitor calmidazolium) [Russo 2009]; A23187 stimulates secretion of EP24.15, synergistic effects of forskolin with A23187, inhibited by protein kinase A inhibitor KT5720 [Russo 2009]; H2O2 [Icimoto 2017]
Inhibitors (-) in Homo sapiens: Arg-Pro-Pro-Gly-Phe [Knight 1995]; Arg-Pro-Tyr-Ile-Leu [Knight 1995]; Ser-Pro-Phe-Arg [Knight 1995]; dithiothreitol (10 mM, reversible) [Barrett 1995]; EDTA [Barrett 1995]; Hg2+ [Barrett 1995]; N-[1-(RS)-carboxy-3-phenylpropyl]-Ala-Ala-Phe-p-aminobenzoate [Barrett 1995]; N-[1-(RS)-carboxy-3-phenylpropyl]-Ala-Pro-Phe-p-aminobenzoate [Barrett 1995]; p-hydroxymercuribenzoate [Barrett 1995]; Tyr-Gly-Gly-Phe-Leu-Arg-Arg-Ile-Arg-Pro-Lys-Leu-Lys (i.e. dynorphin-(1-13)) [Barrett 1995]; Zn2+ (above 0.1 mM) [Barrett 1995]; o-phenanthroline [Saric 2004]; cPP-Ala-Ala-Tyr-pAB [Kitabgi 2006]; JMV390-1 [Kitabgi 2006]; o-phenanthroline (strong inhibition) [Kitabgi 2006]; phosphodiepryl 08 [Kitabgi 2006]; phosphodiepryl 21 [Kitabgi 2006]; phosphodiepryl 33 [Kitabgi 2006]; N-[1-(R,S)-carboxy-3-phenylpropyl]-Ala-Aib-Tyr-4-aminobenzoate (i.e. JA-2, a potent TOP inhibitor) [Machado 2010]; N-[1-(R,S)-carboxy-3-phenylpropyl]-Ala-Ala-Tyr-4-aminobenzoate (specific inhibitor JA-2) [Simoes 2014]; DTT [Icimoto 2017]; JA-2 (specific inhibition) [Icimoto 2017]
KM in Homo sapiens: 0.0135 mM for Gly-Pro-Leu-Gly-Pro-Leu-Gly-Pro-Leu-Gly-Pro-Leu [Knight 1995]; 0.0149 mM for Gly-Pro-Leu-Gly-Pro-Leu-Gly-Pro-Leu [Knight 1995]; 0.0154 mM for Gly-Pro-Leu-Gly-Pro-Leu-Gly-Pro-Leu-Gly-Pro-Leu-Gly-Pro-Leu [Knight 1995]; 0.048 mM for Gly-Pro-Leu-Gly-Pro-Leu [Knight 1995]; 0.0732 mM for Gly-Pro-Leu [Knight 1995]; 0.38 mM for bradykinin [Knight 1995]; 1.64 mM for neurotensin [Knight 1995]; 0.009 mM for 7-methoxycoumarin-3-carboxylyl-Pro-Leu-Gly-Pro-D-Lys-dinitrophenyl [Barrett 1995]; 0.0133 mM for dinitrophenyl-Pro-Leu-Gly-Pro-Trp-D-Lys [Barrett 1995]; 0.0026 mM for neurotensin (recombinant wild-type enzyme, pH 7.5, 37°C) [Lim 2007]; 0.0033 mM for neurotensin (recombinant mutant E469R/R498T, pH 7.5, 37°C) [Lim 2007]; kinetics of wild-type and mutant TOP [Machado 2010]; 0.0009 mM for Abz-GFSDFRQ-EDDnp (pH 7.4, 37°C) [Machado 2010]; 0.0011 mM for Abz-GFSEFRQ-EDDnp (pH 7.4, 37°C) [Machado 2010]; 0.0062 mM for Abz-GFSPIRQ-EDDnp (pH 7.4, 37°C) [Machado 2010]; 0.0075 mM for Abz-GFSPDRQ-EDDnp (pH 7.4, 37°C) [Machado 2010]; 0.0091 mM for Abz-GFSQFRQ-EDDnp (pH 7.4, 37°C) [Machado 2010]; 0.0093 mM for Abz-GFSPFRQ-EDDnp (pH 7.4, 37°C) [Machado 2010]; 0.0105 mM for Abz-GFSFFRQ-EDDnp (pH 7.4, 37°C) [Machado 2010]; 0.0109 mM for Abz-GFSRFRQ-EDDnp (pH 7.4, 37°C) [Machado 2010]; 0.0122 mM for Abz-GFSPLRQ-EDDnp (pH 7.4, 37°C) [Machado 2010]; 0.0127 mM for Abz-GFSSFRQ-EDDnp (pH 7.4, 37°C) [Machado 2010]; 0.0131 mM for Abz-GFSPHRQ-EDDnp (pH 7.4, 37°C) [Machado 2010]; 0.0135 mM for Abz-GFSPSRQ-EDDnp (pH 7.4, 37°C) [Machado 2010]; 0.0143 mM for Abz-GFSAFRQ-EDDnp (pH 7.4, 37°C) [Machado 2010]; 0.0148 mM for Abz-GFSPQRQ-EDDnp (pH 7.4, 37°C) [Machado 2010]; 0.0192 mM for Abz-GFSPERQ-EDDnp (pH 7.4, 37°C) [Machado 2010]; 0.0208 mM for Abz-GFSWFRQ-EDDnp (pH 7.4, 37°C) [Machado 2010]; 0.0213 mM for Abz-GFSPRRQ-EDDnp (pH 7.4, 37°C) [Machado 2010]; 0.0218 mM for Abz-GFSPARQ-EDDnp (pH 7.4, 37°C) [Machado 2010]; 0.0321 mM for Abz-GFSHFRQ-EDDnp (pH 7.4, 37°C) [Machado 2010]; 0.112 mM for Abz-GFSIFRQ-EDDnp (pH 7.4, 37°C) [Machado 2010]
kcat in Homo sapiens: 2.3 s-1 for neurotensin (recombinant wild-type enzyme, pH 7.5, 37°C) [Lim 2007]; 4.2 s-1 for neurotensin (recombinant mutant E469R/R498T, pH 7.5, 37°C) [Lim 2007]; 0.01 s-1 for Abz-GFSPERQ-EDDnp (pH 7.4, 37°C) [Machado 2010]; 0.02 s-1 for Abz-GFSPLRQ-EDDnp (pH 7.4, 37°C) [Machado 2010]; 0.03 s-1 for Abz-GFSPDRQ-EDDnp (pH 7.4, 37°C) [Machado 2010]; 0.04 s-1 for Abz-GFSPIRQ-EDDnp (pH 7.4, 37°C) [Machado 2010]; 0.19 s-1 for Abz-GFSIFRQ-EDDnp (pH 7.4, 37°C) [Machado 2010]; 0.3 s-1 for Abz-GFSDFRQ-EDDnp (pH 7.4, 37°C) [Machado 2010]; 0.3 s-1 for Abz-GFSPHRQ-EDDnp (pH 7.4, 37°C) [Machado 2010]; 0.4 s-1 for Abz-GFSPSRQ-EDDnp (pH 7.4, 37°C) [Machado 2010]; 0.7 s-1 for Abz-GFSPQRQ-EDDnp (pH 7.4, 37°C) [Machado 2010]; 1.6 s-1 for Abz-GFSEFRQ-EDDnp (pH 7.4, 37°C) [Machado 2010]; 1.7 s-1 for Abz-GFSPARQ-EDDnp (pH 7.4, 37°C) [Machado 2010]; 2.9 s-1 for Abz-GFSPFRQ-EDDnp (pH 7.4, 37°C) [Machado 2010]; 4.5 s-1 for Abz-GFSPRRQ-EDDnp (pH 7.4, 37°C) [Machado 2010]; 5.9 s-1 for Abz-GFSFFRQ-EDDnp (pH 7.4, 37°C) [Machado 2010]; 6 s-1 for Abz-GFSWFRQ-EDDnp (pH 7.4, 37°C) [Machado 2010]; 7 s-1 for Abz-GFSQFRQ-EDDnp (pH 7.4, 37°C) [Machado 2010]; 9.1 s-1 for Abz-GFSRFRQ-EDDnp (pH 7.4, 37°C) [Machado 2010]; 9.2 s-1 for Abz-GFSSFRQ-EDDnp (pH 7.4, 37°C) [Machado 2010]; 11.1 s-1 for Abz-GFSAFRQ-EDDnp (pH 7.4, 37°C) [Machado 2010]; 13.3 s-1 for Abz-GFSHFRQ-EDDnp (pH 7.4, 37°C) [Machado 2010]
kcat/KM in Homo sapiens: 1 mM-1 s-1 for Abz-GFSPERQ-EDDnp (pH 7.4, 37°C) [Machado 2010]; 2 mM-1 s-1 for Abz-GFSIFRQ-EDDnp (pH 7.4, 37°C) [Machado 2010]; 8 mM-1 s-1 for Abz-GFSPLRQ-EDDnp (pH 7.4, 37°C) [Machado 2010]; 8 mM-1 s-1 for Abz-GFSPDRQ-EDDnp (pH 7.4, 37°C) [Machado 2010]; 10 mM-1 s-1 for Abz-GFSPIRQ-EDDnp (pH 7.4, 37°C) [Machado 2010]; 20.6 mM-1 s-1 for Abz-GFSPHRQ-EDDnp (pH 7.4, 37°C) [Machado 2010]; 30 mM-1 s-1 for Abz-GFSPSRQ-EDDnp (pH 7.4, 37°C) [Machado 2010]; 47 mM-1 s-1 for Abz-GFSPQRQ-EDDnp (pH 7.4, 37°C) [Machado 2010]; 78 mM-1 s-1 for Abz-GFSPARQ-EDDnp (pH 7.4, 37°C) [Machado 2010]; 211 mM-1 s-1 for Abz-GFSPRRQ-EDDnp (pH 7.4, 37°C) [Machado 2010]; 288 mM-1 s-1 for Abz-GFSWFRQ-EDDnp (pH 7.4, 37°C) [Machado 2010]; 317 mM-1 s-1 for Abz-GFSPFRQ-EDDnp (pH 7.4, 37°C) [Machado 2010]; 333 mM-1 s-1 for Abz-GFSDFRQ-EDDnp (pH 7.4, 37°C) [Machado 2010]; 414 mM-1 s-1 for Abz-GFSHFRQ-EDDnp (pH 7.4, 37°C) [Machado 2010]; 561 mM-1 s-1 for Abz-GFSFFRQ-EDDnp (pH 7.4, 37°C) [Machado 2010]; 724 mM-1 s-1 for Abz-GFSSFRQ-EDDnp (pH 7.4, 37°C) [Machado 2010]; 771 mM-1 s-1 for Abz-GFSQFRQ-EDDnp (pH 7.4, 37°C) [Machado 2010]; 839 mM-1 s-1 for Abz-GFSRFRQ-EDDnp (pH 7.4, 37°C) [Machado 2010]; 1417 mM-1 s-1 for Abz-GFSEFRQ-EDDnp (pH 7.4, 37°C) [Machado 2010]; 1600 mM-1 s-1 for Abz-GFSAFRQ-EDDnp (pH 7.4, 37°C) [Machado 2010]
Function in Homo sapiens: metabolism (thimet oligopeptidase is a metallo-oligopeptidase that participates in the intracellular metabolism of peptides) [Machado 2010]; malfunction (suppression of TOP by RNAi results in much less recognition of K562-A3 cells by anti-ELFSYLIEK CTL indicating an involvement of TOP in the endogenous generation of ELFYSLIEK (CTL epitope)) [Kessler 2011]; physiological function (Nardilysin and TOP are required, either together or alone, for the generation of a tumor-specific CTL epitope from PRAME, an immunodominant CTL epitope from Epstein-Barr virus protein EBNA3C, and a clinically important epitope from the melanoma protein MART-1. TOP functions as C-terminal trimming peptidase in antigen processing, and nardilysin contributes to both the C-terminal and N-terminal generation of CTL epitopes) [Kessler 2011]; metabolism (relationship between enzyme expression and laminar shear stress, a haemodynamic force associated with endothelium-mediated vascular homeostasis, shear stress is a positive regulator of thimet oligopeptidase in vascular endothelial cells activating the TOP promoter. Shear stress-dependent induction of the enzyme may lower MHC1 expression) [Guinan 2013]; expression and activity of thimet oligopeptidase are increased in the hippocampus in the chronic phase of subjects with temporal lobe epilepsy, but not in the silent phase. In addition, decreased enzyme distribution is also visualized by immunohistochemistry. These alterations can be related to a failure in the mechanisms involved in clearance of inflammatory peptides in the hippocampus, suggesting an accumulation of potentially harmful substances in nervous tissue such as amyloid beta, bradykinin, and antigenic peptides [Simoes 2014]; H2O2 mechanism of enzyme oxidation by hydrogen peroxide, and proposed mechanism of TOP participation in the redox cycling of myoglobin, overview [Ferreira 2013]; physiological function (the thiol-rich enzyme enzyme is able to interact with the structure of myoglobin and horseradish peroxidase and acts as a reducing agent for the H2O2-promoted oxidized forms of these heme proteins) [Ferreira 2013]; redox modulation of thimet oligopeptidase activity by hydrogen peroxide [Icimoto 2017]; physiological function (thimet oligopeptidase (TOP) can process a diversity of bioactive peptides. TOP is one of the main postproteasomal enzymes that process peptide antigens in the MHC class I presentation route. Fine regulation of TOP activity by hydrogen peroxide) [Icimoto 2017]

References:
[Dahms 1992] Dahms, P.; Mentlein, R. Purification of the main somatostatin-degrading proteases from rat and pig brains, their action on other neuropeptides, and their identification as endopeptidases 24.15 and 24.16 (1992), Eur. J. Biochem., 208, 145-154.
[Thompson 1997] Thompson, A.; Grueninger-Leitch, F.; Huber, G.; Malherbe, P. Expression and characterization of human beta-secretase candidates metalloendopeptidase MP78 and cathepsin D in beta APP-overexpressing cells (1997), Mol. Brain Res., 48, 206-214.
[McKie 1995] McKie, N.; Dando, P.M.; Brown, M.A.; Barrett, A.J. Rat thimet oligopeptidase: large-scale expression in Escherichia coli and characterization of the recombinant enzyme (1995), Biochem. J., 309, 203-207.
[Tisljar 1990] Tisljar, U.; Barrett, A.J. Thiol-dependent metallo-endopeptidase characteristics of Pz-peptidase in rat and rabbit (1990), Biochem. J., 267, 531-533.
[Knight 1995] Knight, C.G.; Dando, P.M.; Barrett, A.J. Thimet oligopeptidase specificity: evidence of preferential cleavage near the C-terminus and product inhibition from kinetic analysis of peptide hydrolysis (1995), Biochem. J., 308, 145-150.
[Orlowski 1989] Orlowski, M.; Reznik, S.; Ayala, J.; Pierotti, A.R. Endopeptidase 24.15 from rat testes. Isolation of the enzyme and its specificity toward synthetic and natural peptides, including enkephalin-containing peptides (1989), Biochem. J., 261, 951-958.
[Barrett 1995] Barrett, A.J.; Brown, M.A.; Dando, P.M.; Knight, C.G.; McKie, N.; Rawlings, N.D.; Serizawa, A. Thimet oligopeptidase and oligopeptidase M or neurolysin (1995), Methods Enzymol., 248, 529-556.
[Pierotti 1990] Pierotti, A.; Dong, K.W.; Glucksman, M.J.; Orlowski, M.; Roberts, J.L. Molecular cloning and primary structure of rat testes metalloendopeptidase EC 3.4.24.15 [published erratum appears in Biochemistry 1994 Jan 18;33(2):622] (1990), Biochemistry, 29, 10323-10329.
[Orlowski 1983] Orlowski, M.; Michaud, C.; Chu, T.G. A soluble metalloendopeptidase from rat brain. Purification of the enzyme and determination of specificity with synthetic and natural peptides (1983), Eur. J. Biochem., 135, 81-88.
[Shrimpton 2000] Shrimpton, C.N.; Abbenante, G.; Lew, R.A.; Smith, A.I. Development and characterization of novel potent and stable inhibitors of endopeptidase EC 3.4.24.15 (2000), Biochem. J., 345, 351-356.
[Oliveira 2001] Oliveira, V.; Campos, M.; Melo, R.L.; Ferro, E.S.; Camargo, A.C.; Juliano, M.A.; Juliano, L. Substrate specificity characterization of recombinant metallo oligo-peptidases thimet oligopeptidase and neurolysin (2001), Biochemistry, 40, 4417-4425.
[Steer 2002] Steer, D.; Lew, R.; Perlmutter, P.; Smith, A.I.; Aguilar, M.I. Inhibitors of metalloendopeptidase EC 3.4.24.15 and EC 3.4.24.16 stabilized against proteolysis by the incorporation of beta-amino acids (2002), Biochemistry, 41, 10819-10826.
[Portaro 2001] Portaro, F.C.; Hayashi, M.A.; Silva, C.L.; de Camargo, A.C. Free ATP inhibits thimet oligopeptidase (EC 3.4.24.15) activity, induces autophosphorylation in vitro, and controls oligopeptide degradation in macrophage (2001), Eur. J. Biochem., 268, 887-894.
[Sigman 2003] Sigman, J.A.; Edwards, S.R.; Pabon, A.; Glucksman, M.J.; Wolfson, A.J. pH dependence studies provide insight into the structure and mechanism of thimet oligopeptidase (EC 3.4.24.15) (2003), FEBS Lett., 545, 224-228.
[Saric 2001] Saric, T.; Beninga, J.; Graef, C.I.; Akopian, T.N.; Rock, K.L.; Goldberg, A.L. Major histocompatibility complex class I-presented antigenic peptides are degraded in cytosolic extracts primarily by thimet oligopeptidase (2001), J. Biol. Chem., 276, 36474-36481.
[Rioli 2003] Rioli, V.; Gozzo, F.C.; Heimann, A.S.; Linardi, A.; Krieger, J.E.; Shida, C.S.; Almeida, P.C.; Hyslop, S.; Eberlin, M.N.; Ferro, E.S. Novel natural peptide substrates for endopeptidase 24.15, neurolysin, and angiotensin-converting enzyme (2003), J. Biol. Chem., 278, 8547-8555.
[Ray 2004] Ray, K.; Hines, C.S.; Coll-Rodriguez, J.; Rodgers, D.W. Crystal structure of human thimet oligopeptidase provides insight into substrate recognition, regulation, and localization (2004), J. Biol. Chem., 279, 20480-20489.
[Molina 2000] Molina, H.M.; Carmona, A.K.; Kouyoumdjian, M.; Borges, D.R. Thimet oligopeptidase EC 3.4.24.15 is a major liver kininase (2000), Life Sci., 67, 509-520.
[Sigman 2005] Sigman, J.A.; Patwa, T.H.; Tablante, A.V.; Joseph, C.D.; Glucksman, M.J.; Wolfson, A.J. Flexibility in substrate recognition by thimet oligopeptidase as revealed by denaturation studies (2005), Biochem. J., 388, 255-261.
[Shivakumar 2005] Shivakumar, B.R.; Wang, Z.; Hammond, T.G.; Harris, R.C. EP24.15 interacts with the angiotensin II type I receptor and bradykinin B2 receptor (2005), Cell Biochem. Funct., 23, 195-204.
[Dubois 2006] Dubois, V.; Nieder, M.; Collot, F.; Negrouk, A.; Nguyen, T.T.; Gangwar, S.; Reitz, B.; Wattiez, R.; Dasnois, L.; Trouet, A. Thimet oligopeptidase (EC 3.4.24.15) activates CPI-0004Na, an extracellularly tumour-activated prodrug of doxorubicin (2006), Eur. J. Cancer, 42, 3049-3056.
[Oliveira 2005] Oliveira, V.; Garrido, P.A.; Rodrigues, C.C.; Colquhoun, A.; Castro, L.M.; Almeida, P.C.; Shida, C.S.; Juliano, M.A.; Juliano, L.; Camargo, A.C.; Hyslop, S.; Roberts, J.L.; Grum-Tokars, V.; Glucksman, M.J.; Ferro, E.S. Calcium modulates endopeptidase 24.15 (EC 3.4.24.15) membrane association, secondary structure and substrate specificity (2005), FEBS J., 272, 2978-2992.
[Saric 2004] Saric, T.; Graef, C.I.; Goldberg, A.L. Pathway for degradation of peptides generated by proteasomes: a key role for thimet oligopeptidase and other metallopeptidases (2004), J. Biol. Chem., 279, 46723-46732.
[Jeske 2006] Jeske, N.A.; Berg, K.A.; Cousins, J.C.; Ferro, E.S.; Clarke, W.P.; Glucksman, M.J.; Roberts, J.L. Modulation of bradykinin signaling by EP24.15 and EP24.16 in cultured trigeminal ganglia (2006), J. Neurochem., 97, 13-21.
[Ahmed 2005] Ahmed, M.M.; Arif, M.; Chikuma, T.; Kato, T. Pentylenetetrazol-induced seizures affect the levels of prolyl oligopeptidase, thimet oligopeptidase and glial proteins in rat brain regions, and attenuation by MK-801 pretreatment (2005), Neurochem. Int., 47, 248-259.
[Machado 2007] Machado, M.F.; Rioli, V.; Dalio, F.M.; Castro, L.M.; Juliano, M.A.; Tersariol, I.L.; Ferro, E.S.; Juliano, L.; Oliveira, V. The role of Tyr605 and Ala607 of thimet oligopeptidase and Tyr606 and Gly608 of neurolysin in substrate hydrolysis and inhibitor binding (2007), Biochem. J., 404, 279-288.
[Demasi 2008] Demasi, M.; Piassa Filho, G.M.; Castro, L.M.; Ferreira, J.C.; Rioli, V.; Ferro, E.S. Oligomerization of the cysteinyl-rich oligopeptidase EP24.15 is triggered by S-glutathionylation (2008), Free Radic. Biol. Med., 44, 1180-1190.
[Lim 2007] Lim, E.J.; Sampath, S.; Coll-Rodriguez, J.; Schmidt, J.; Ray, K.; Rodgers, D.W. Swapping the substrate specificities of the neuropeptidases neurolysin and thimet oligopeptidase (2007), J. Biol. Chem., 282, 9722-9732.
[Sanden 2008] Sanden, C.; Enquist, J.; Bengtson, S.H.; Herwald, H.; Leeb-Lundberg, F.L. Kinin B2 receptor-mediated bradykinin internalization and metalloendopeptidase EP24.15-dependent intracellular bradykinin degradation (2008), J. Pharmacol. Exp. Ther., 326, 24-32.
[Kitabgi 2006] Kitabgi, P. Inactivation of neurotensin and neuromedin N by Zn metallopeptidases (2006), Peptides, 27, 2515-2522.
[Bruce 2008] Bruce, L.A.; Sigman, J.A.; Randall, D.; Rodriguez, S.; Song, M.M.; Dai, Y.; Elmore, D.E.; Pabon, A.; Glucksman, M.J.; Wolfson, A.J. Hydrogen bond residue positioning in the 599-611 loop of thimet oligopeptidase is required for substrate selection (2008), FEBS J., 275, 5607-5617.
[Berti 2009] Berti, D.A.; Morano, C.; Russo, L.C.; Castro, L.M.; Cunha, F.M.; Zhang, X.; Sironi, J.; Klitzke, C.F.; Ferro, E.S.; Fricker, L.D. Analysis of intracellular substrates and products of thimet oligopeptidase (EC 3.4.24.15) in human embryonic kidney 293 cells (2009), J. Biol. Chem., 284, 14105-14116.
[Machado 2010] Machado, M.F.; Marcondes, M.F.; Rioli, V.; Ferro, E.S.; Juliano, M.A.; Juliano, L.; Oliveira, V. Catalytic properties of thimet oligopeptidase H600A mutant (2010), Biochem. Biophys. Res. Commun., 394, 429-433.
[Russo 2009] Russo, L.C.; Goni, C.N.; Castro, L.M.; Asega, A.F.; Camargo, A.C.; Trujillo, C.A.; Ulrich, H.; Glucksman, M.J.; Scavone, C.; Ferro, E.S. Interaction with calmodulin is important for the secretion of thimet oligopeptidase following stimulation (2009), FEBS J., 276, 4358-4371.
[Wu 1997] Wu, T.J.; Pierotti, A.R.; Jakubowski, M.; Sheward, W.J.; Glucksman, M.J.; Smith, A.I.; King, J.C.; Fink, G.; Roberts, J.L. Endopeptidase EC 3.4.24.15 presence in the rat median eminence and hypophysial portal blood and its modulation of the luteinizing hormone surge (1997), J. Neuroendocrinol., 9, 813-822.
[Cleverly 2010] Cleverly, K.; Wu, T.J. Is the metalloendopeptidase EC 3.4.24.15 (EP24.15), the enzyme that cleaves luteinizing hormone-releasing hormone (LHRH), an activating enzyme? (2010), Reproduction, 139, 319-330.
[Kessler 2011] Kessler, J.H.; Khan, S.; Seifert, U.; Le Gall, S.; Chow, K.M.; Paschen, A.; Bres-Vloemans, S.A.; de Ru, A.; van Montfoort, N.; Franken, K.L.; Benckhuijsen, W.E.; Brooks, J.M.; van Hall, T.; Ray, K.; Mulder, A.; Doxiadis, I.I.; van Swieten, P.F.; Overkleeft, H.S.; Prat, A.; Tomkinson, B.; Neefjes, J.; Klo, K.l.o.e. Antigen processing by nardilysin and thimet oligopeptidase generates cytotoxic T cell epitopes (2011), Nat. Immunol., 12, 45-53.
[Dalio 2012] Dalio, F.M.; Visniauskas, B.; Bicocchi, E.S.; Perry, J.C.; Freua, R.; Gesteira, T.F.; Nader, H.B.; Machado, M.F.; Tufik, S.; Ferro, E.S.; Andersen, M.L.; Toledo, C.A.; Chagas, J.R.; Oliveira, V. Acute cocaine treatment increases thimet oligopeptidase in the striatum of rat brain (2012), Biochem. Biophys. Res. Commun., 419, 724-727.
[Guinan 2013] Guinan, A.F.; Rochfort, K.D.; Fitzpatrick, P.A.; Walsh, T.G.; Pierotti, A.R.; Phelan, S.; Murphy, R.P.; Cummins, P.M. Shear stress is a positive regulator of thimet oligopeptidase (EC3.4.24.15) in vascular endothelial cells: consequences for MHC1 levels (2013), Cardiovasc. Res., 99, 545-554.
[Simoes 2014] Simoes, P.S.; Visniauskas, B.; Perosa, S.R.; Yacubian, E.M.; Centeno, R.; Canzian, M.; Lopes-Cendes, I.; Maurer Morelli, C.V.; Carrete, H.; Cavalheiro, E.A.; Tufik, S.; Chagas, J.R.; Mazzacoratti, M.d.a..G. Expression and activity of thimet oligopeptidase (TOP) are modified in the hippocampus of subjects with temporal lobe epilepsy (TLE) (2014), Epilepsia, 55, 754-762.
[Pereira 2013] Pereira, M.G.; Souza, L.L.; Becari, C.; Duarte, D.A.; Camacho, F.R.; Oliveira, J.A.; Gomes, M.D.; Oliveira, E.B.; Salgado, M.C.; Garcia-Cairasco, N.; Costa-Neto, C.M. Angiotensin II-independent angiotensin-(1-7) formation in rat hippocampus: involvement of thimet oligopeptidase (2013), Hypertension, 62, 879-885.
[Ferreira 2013] Ferreira, J.C.; Icimoto, M.Y.; Marcondes, M.F.; Oliveira, V.; Nascimento, O.R.; Nantes, I.L. Recycling of the high valence States of heme proteins by cysteine residues of THIMET-oligopeptidase (2013), PLoS ONE, 8, e79102.
[Icimoto 2017] Icimoto, M.Y.; Ferreira, J.C.; Yokomizo, C.H.; Bim, L.V.; Marem, A.; Gilio, J.M.; Oliveira, V.; Nantes, I.L. Redox modulation of thimet oligopeptidase activity by hydrogen peroxide (2017), FEBS Open Bio, 7, 1037-1050 .